Regulon: Fnr regulon
Organism: Shewanella woodyi ATCC 51908
Source: RegPrecise 3
Regulator type: Transcription factor
Size: 73 genes in 28 operons
Method: comparative genomics reconstruction; positions are relative to the first gene's start codon
Biological process: Anaerobic metabolism
Effector: Oxygen
Regulator family: CRP
Regulator locus tag: Swoo_2417
Regulog: Fnr - Shewanellaceae

Regulated operons:
Operon Sama_0549
  Site: TTGATCGAGATCAG at -77 (score 4.4)
  Sama_0549 (Swoo_4146): Conserved hypothetical protein
Operon narK-narG-narH-narJ-narI
  Sites: GTGATCTGCTGCAA at -196 (score 3.9); ATGATCTGGATCAA at -166 (score 5.4)
  narK (Swoo_2635): Nitrate/nitrite antiporter
  narG (Swoo_2634): Respiratory nitrate reductase, alpha chain (EC 1.7.99.4)
  narH (Swoo_2633): Respiratory nitrate reductase, beta chain (EC 1.7.99.4)
  narJ (Swoo_2632): Respiratory nitrate reductase, delta chain (EC 1.7.99.4)
  narI (Swoo_2631): Respiratory nitrate reductase, gamma chain (EC 1.7.99.4)
Operon cydA-cydB-ybgT
  Sites: TTGATTTGAATCAA at -334 (score 4.9); ATGATGGGGATCTA at -51 (score 4.2)
  cydA (Swoo_1565): Cytochrome d ubiquinol oxidase, subunit I (EC 1.10.3.-)
  cydB (Swoo_1566): Cytochrome d ubiquinol oxidase, subunit II (EC 1.10.3.-)
  ybgT (Swoo_1567): Cyd operon protein YbgT
Operon ccoN-ccoO-ccoQ-ccoP-ccoH
  Sites: TTGATCTAGATCAA at -216 (score 5.6); TTGACATAGCTCAA at -173 (score 4.3)
  ccoN (Swoo_2425): Cytochrome c oxidase, cbb3-type, subunit CcoN (EC 1.9.3.1)
  ccoO (Swoo_2424): Cytochrome c oxidase, cbb3-type, subunit CcoO (EC 1.9.3.1)
  ccoQ (Swoo_2423): Cytochrome c oxidase, cbb3-type, subunit CcoQ (EC 1.9.3.1)
  ccoP (Swoo_2422): Cytochrome c oxidase, cbb3-type, subunit CcoP (EC 1.9.3.1)
  ccoH (Swoo_2421): Cytochrome c oxidase, cbb3-type, biogenesis protein CcoH
Operon ccoI-ccoS-ccoX-fnr
  Site: TTAAACTAGATCAA at -16 (score 4.5)
  ccoI (Swoo_2420): Cytochrome c oxidase, maturation protein CcoI; Copper-translocating P-type ATPase (EC 3.6.3.4)
  ccoS (Swoo_2419): Cytochrome c oxidase, maturation protein CcoS, involved in heme b insertion
  ccoX (Swoo_2418): Cytochrome c oxidase, cbb3-type, predicted component
  fnr (Swoo_2417): Anaerobic metabolism transcriptional regulator Fnr, Fnr family
Operon SO4504-SO4505-SO4506-SO4507-fdhX-fdhA1-fdhB1-fdhC1
  Site: ATGATCTAGCTCAA at -144 (score 5.2)
  SO4504 (Swoo_4818): Conserved hypothetical protein
  SO4505 (Swoo_4817): Predicted formate dehydrogenase associated protein
  SO4506 (Swoo_4816): Predicted iron-sulfur cluster-binding protein
  SO4507 (Swoo_4815): Predicted formate dehydrogenase-specific chaperone
  fdhX (Swoo_4814): Formate dehydrogenase subunit or accessory protein
  fdhA1 (Swoo_4813): Formate dehydrogenase, major subunit (EC 1.2.1.2)
  fdhB1 (Swoo_4812): Formate dehydrogenase, iron-sulfur subunit (EC 1.2.1.2)
  fdhC1 (Swoo_4811): Formate dehydrogenase, gamma subunit
Operon narQ-narP
  Site: TTGCGGTAGATCAA at -131 (score 4.6)
  narQ (Swoo_0971): Nitrate/nitrite sensor protein NarQ (EC 2.7.3.-)
  narP (Swoo_0970): Nitrate/nitrite response regulator protein NarP, LuxR family
Operon nrfA
  Site: TTGATCTACCGCAA at -127 (score 4.6)
  nrfA (Swoo_0972): Nitrite reductase, cytochrome c(552) (EC 1.7.2.2)
Operon Shew_2655
  Site: TTGTTCCAGATCAA at -78 (score 4.5)
  Shew_2655 (Swoo_3303): Conserved hypothetical protein
Operon uspE
  Site: TTGATCTAAAGCAA at -70 (score 4.9)
  uspE (Swoo_2416): Universal stress protein E
Operon bfr2-bfr1
  Site: TTGATGTAGATCAA at -85 (score 5.4)
  bfr2 (Swoo_3608): Bacterioferritin
  bfr1 (Swoo_3607): Bacterioferritin
Operon ompW
  Sites: GTGAGTTCGATCAA at -154 (score 4.1); TTGATTTGGATCAA at -104 (score 5.2)
  ompW (Swoo_3207): Outer membrane protein W precursor
Operon cydD-cydC
  Site: TTGATCTAGCTCAA at -145 (score 5.3)
  cydD (Swoo_0710): Transport ATP-binding protein CydD
  cydC (Swoo_0711): Transport ATP-binding protein CydC
Operon etfD
  Site: TTGCTCAGGATCAA at -162 (score 4.5)
  etfD (Swoo_4794): Electron transfer flavoprotein-ubiquinone oxidoreductase (EC 1.5.5.1)
Operon narX-narL
  Site: TTGATCCAGATCAT at -223 (score 5.1)
  narX (Swoo_2636): Nitrate/nitrite sensor protein NarX (EC 2.7.3.-)
  narL (Swoo_2637): Nitrate/nitrite response regulator protein NarL, LuxR family
Operon pykA
  Site: TTGCGCTAGATCAT at -95 (score 4.7)
  pykA (Swoo_2541): Pyruvate kinase (EC 2.7.1.40)
Operon nrfX-nrfB-nrfC-nrfD
  Site: TTGATTTGAATCAA at -88 (score 4.9)
  nrfX (Swoo_0239): Nitrite reductase, predicted component
  nrfB (Swoo_0240): Nitrite reductase, subunit B
  nrfC (Swoo_0241): Nitrite reductase, 4Fe-4S ferredoxin subunit
  nrfD (Swoo_0242): Nitrite reductase, cytochrome c subunit
Operon napD-napA-napB
  Site: TTGATCTTGATCGA at -151 (score 4.6)
  napD (Swoo_4109): Periplasmic nitrate reductase component NapD
  napA (Swoo_4110): Periplasmic nitrate reductase precursor (EC 1.7.99.4)
  napB (Swoo_4111): Nitrate reductase cytochrome c550-type subunit
Operon moaA-moaB-moaC-moaD-moaE-modA-modB-modC
  Site: TTGATCCTGAGCAA at -187 (score 4.6)
  moaA (Swoo_4793): Molybdenum cofactor biosynthesis protein MoaA
  moaB (Swoo_4792): Molybdenum cofactor biosynthesis protein MoaB
  moaC (Swoo_4791): Molybdenum cofactor biosynthesis protein MoaC
  moaD (Swoo_4790): Molybdenum cofactor biosynthesis protein D
  moaE (Swoo_4789): Molybdenum cofactor biosynthesis protein MoaE
  modA (Swoo_4788): Molybdenum ABC transporter, substrate-binding protein (TC 3.A.1.8.1)
  modB (Swoo_4787): Molybdenum ABC transporter, permease protein (TC 3.A.1.8.1)
  modC (Swoo_4786): Molybdenum ABC transporter, ATP-binding protein (TC 3.A.1.8.1)
Operon coxB-coxA-coxZ-coxC
  Site: GTGATCTTGATCAA at -337 (score 4.9)
  coxB (Swoo_0178): Cytochrome c oxidase, polypeptide II (EC 1.9.3.1)
  coxA (Swoo_0177): Cytochrome c oxidase, polypeptide I (EC 1.9.3.1)
  coxZ (Swoo_0176): Cytochrome c oxidase biogenesis protein, predicted copper delivery
  coxC (Swoo_0175): Cytochrome c oxidase, polypeptide III (EC 1.9.3.1)
Operon fdhD-SO4502
  Site: TTGAGCTAGATCAT at -159 (score 5.1)
  fdhD (Swoo_4819): Formate dehydrogenase chain D (EC 1.2.1.2)
  SO4502 (Swoo_4820): Conserved hupothetical protein
Operon nifS
  Site: GTGATCTTGATCAT at -101 (score 4.7)
  nifS (Swoo_0566): Cysteine desulfurase (EC 2.8.1.7)
Operon acnB
  Site: GTGATCTGATTCAA at -135 (score 4.3)
  acnB (Swoo_0285): Aconitate hydratase 2 (EC 4.2.1.3) / 2-methylisocitrate dehydratase (EC 4.2.1.99)
Operon hcp-hcr
  Site: TTGATCTGTCTCAA at -121 (score 4.7)
  hcp (Swoo_1260): Hydroxylamine reductase (EC 1.7.-.-)
  hcr (Swoo_1261): HCP oxidoreductase, NADH-dependent
Operon Sama_1615
  Site: TCGATGTGGATCAA at -163 (score 4.6)
  Sama_1615 (Swoo_2688): Predicted exported protein
Operon nrdD-nrdG
  Site: ATGATCAGGATCAA at -122 (score 4.8)
  nrdD (Swoo_3049): Ribonucleotide reductase of class III (anaerobic), large subunit (EC 1.17.4.2)
  nrdG (Swoo_3048): Ribonucleotide reductase of class III (anaerobic), activating protein (EC 1.97.1.4)
Operon SO0579
  Site: TTGATGTAGGTCAA at -226 (score 4.8)
  SO0579 (Swoo_4155): Predicted serine/threonine protein kinase
Operon frdC2-frdC1-frdA-frdB
  Site: GTGATGTGGTTCAA at -134 (score 4.4)
  frdC2 (Swoo_0507): Fumarate reductase, cytochrome b subunit
  frdC1 (Swoo_0508): Fumarate reductase, cytochrome b subunit
  frdA (Swoo_0509): Fumarate reductase, flavoprotein subunit
  frdB (Swoo_0510): Fumarate reductase, iron-sulfur protein (EC 1.3.99.1)
